Automatic matches of the figure's words to Homo sapiens gene names (unchecked): TLR4, CD40, ARHGEF7, ASCC1, H3P40, RELA, SYT1, GORASP1, WNK1, NFKB1, PIK3CA, PIK3CB, PIK3CD, PIK3CG, PIK3R3, PIK3R4, PIK3R5, PIK3R6, PIK3R1, PIK3R2, AKT1, AKT2, AKT3

Caption: Scheme of the protective effects of Tat(48– 60) YVEEL on experimental NEC. Tat(48– 60) YVEEL exerts a powerful effect on TLR4-mediated signaling in enterocytes which involves the inhibition of PI3K/AKT pathway.
Paper: Peptide Tat(48–60) YVEEL protects against necrotizing enterocolitis through inhibition of toll-like receptor 4-mediated signaling in a phosphatidylinositol 3-kinase/AKT dependent manner. Xiangyun Yan, et al. Front Nutr. 2022;9:992145. PMC9590307, F7
Pathway figure: Peptide Tat(48–60) YVEEL protects against necrotizing enterocolitis through inhibition of toll-like receptor 4-mediated signaling in a phosphatidylinositol 3-kinase/AKT dependent manner
